ctnna1 (ZFIN:ZDB-GENE-991207-24)
GO-CAM causal activity model. Organism: Danio rerio.

Annotated activities:
- ctnna1 has actin filament binding [PMID 23788645]
- ctnna1 has cadherin binding [PMID 10456847]
- ctnna1 acts causally upstream of or within tissue homeostasis [PMID 27612508]
Other statements:
- ctnna1 (located in adherens junction) [PMID 10456847]
- ctnna1 (located in cell cortex) [PMID 10456847]
- ctnna1 (located in microvillus) [PMID 10456847]
- ctnna1 (located in not desmosome) [PMID 10456847]
- ctnna1 (part of catenin complex) [PMID 10456847]